Equation: a beta-D-galactosyl-(1<->1')-N-acylsphing-4-enine + H2O = D-galactose + an N-acylsphing-4-enine
Left side:
- a beta-D-galactosyl-(1<->1')-N-acylsphing-4-enine [N-acyl-β-D-galactosylsphingosine]: CHEBI:18390; formula C25H46NO8R, charge 0; SMILES *C(=O)N[C@@H](CO[C@@H]1O[C@H](CO)[C@H](O)[C@H](O)[C@H]1O)[C@H](O)/C=C/CCCCCCCCCCCCC
- H2O [water]: CHEBI:15377; formula H2O, charge 0; SMILES O
Right side:
- D-galactose [D-galactopyranose]: CHEBI:4139; formula C6H12O6, charge 0; SMILES OC[C@H]1OC(O)[C@H](O)[C@@H](O)[C@H]1O
- an N-acylsphing-4-enine [N-acylsphingosine]: CHEBI:52639; formula C19H36NO3R, charge 0; SMILES [1*]C(=O)N[C@@H](CO)[C@H](O)/C=C/CCCCCCCCCCCCC
Reaction SMILES (left to right): *C(=O)N[C@@H](CO[C@@H]1O[C@H](CO)[C@H](O)[C@H](O)[C@H]1O)[C@H](O)/C=C/CCCCCCCCCCCCC.[H]O[H]>>OC[C@H]1OC(O)[C@H](O)[C@@H](O)[C@H]1O.[1*]C(=O)N[C@@H](CO)[C@H](O)/C=C/CCCCCCCCCCCCC
Status: approved, chemically balanced.
Specific form of: a beta-D-Gal-(1<->1')-ceramide + H2O = an N-acyl-sphingoid base + D-galactose (RHEA:81443)

Enzymes curated in Swiss-Prot (21 proteins, 15 organisms):
- Canis lupus familiaris (Dog) (Canis familiaris): GALC (P54804; experimental; PMID:8661004)
- Homo sapiens (Human): GBA1 (P04062; physiological direction left-to-right; experimental; PMID:32144204); GALC (P54803; physiological direction left-to-right; experimental; PMID:8281145, PMID:8399327); GBA3 (Q9H227; physiological direction left-to-right; experimental; PMID:17595169); GBA2 (Q9HCG7; physiological direction left-to-right; experimental; PMID:32144204)
- Macaca mulatta (Rhesus macaque): GALC (O02791; physiological direction left-to-right; experimental; PMID:9192853)
- Mus musculus (Mouse): Gba1 (P17439; physiological direction left-to-right; by similarity); Galc (P54818; physiological direction left-to-right; experimental; PMID:8769874); Gba2 (Q69ZF3; physiological direction left-to-right; experimental; PMID:32144204)
- Bos taurus (Bovine): GBA1 (Q2KHZ8; physiological direction left-to-right; by similarity)
- Caenorhabditis elegans: C29E4.10 (Q95QT2; by similarity)
- Cavia porcellus (Guinea pig): Gba3 (P97265; physiological direction left-to-right; by similarity)
- Danio rerio (Zebrafish) (Brachydanio rerio): galc (Q5SNX7; physiological direction left-to-right; by similarity)
- Pan troglodytes (Chimpanzee): GBA1 (Q9BDT0; physiological direction left-to-right; by similarity)
- Pongo abelii (Sumatran orangutan) (Pongo pygmaeus abelii): GBA1 (Q5R8E3; physiological direction left-to-right; by similarity); GBA3 (Q5RF65; physiological direction left-to-right; by similarity)
- Rattus norvegicus (Rat): Gba2 (Q5M868; physiological direction left-to-right; by similarity)
- Salmo salar (Atlantic salmon): galc (B5X3C1; physiological direction left-to-right; by similarity)
- Sus scrofa (Pig): GBA1 (Q70KH2; physiological direction left-to-right; by similarity)
- Xenopus laevis (African clawed frog): galc (Q498K0; physiological direction left-to-right; by similarity)
- Xenopus tropicalis (Western clawed frog) (Silurana tropicalis): galc (Q0VA39; physiological direction left-to-right; by similarity)

Literature: PMID:8281145, PMID:8769874, PMID:8661004, PMID:9192853, PMID:8399327

Enzyme classification: EC 3.2.1.46, galactosylceramidase
Gene Ontology function: GO:0004336 galactosylceramidase activity
Cross-references: MetaCyc GALACTOSYLCERAMIDASE-RXN; KEGG R03617
Rhea entry RHEA:14297.
